Heparitin Sulfate
Homo sapiens, Comparative Toxicogenomics Database, MeSH D006497

Heparitin Sulfate binds to protein:
- FGF4, FGF7 (PMID 15769253)

Heparitin Sulfate binds to protein alternative form:
- FGF8 (PMID 15769253)

Heparitin Sulfate analog results in decreased activity of protein mutant form:
- FGFR2 (PMID 16373332)

Heparitin Sulfate analog binds to protein:
- FGFR4 (PMID 11278860)

Interactions in context:
- Heparitin Sulfate inhibits the reaction [Hydrogen Peroxide results in increased degradation of CCL5 protein] (PMID 21963154)
- Heparitin Sulfate inhibits the reaction [Hydrogen Peroxide results in increased degradation of [CCL5 protein binds to CCL5 protein]] (PMID 21963154)
- CXCL10 protein inhibits the reaction [CXCL1 protein binds to Heparitin Sulfate] (PMID 12549928)
- FGF1 protein binds to Heparitin Sulfate binds to FGFR1 protein (PMID 12604602)
- Heparitin Sulfate binds to and affects the activity of FGF2 protein (PMID 15958608)
- GNS affects the degradation of Heparitin Sulfate (PMID 3391615)
- [Heparin results in decreased activity of HPSE protein] which affects the abundance of Heparitin Sulfate (PMID 17121850)
- HPSE protein affects the abundance of Heparitin Sulfate (PMID 17121850)
- [phosphomannopentaose sulfate results in decreased activity of HPSE protein] which affects the abundance of Heparitin Sulfate (PMID 17121850)
- [N6L peptide binds to Heparitin Sulfate] which results in increased secretion of TIMP3 protein (PMID 23109338)
- Heparitin Sulfate promotes the reaction [Dipyridamole results in increased secretion of VEGFA protein] (PMID 20067761)
